Transaminase htyB (gene HTYB, UniProt K0E3V3, HMDBP12311); also called L-homotyrosine biosynthetic cluster protein B

Organism: Aspergillus sp. ATCC 58397
EC: 2.6.1.-
Specific function: Transaminase; part of the gene cluster that mediates the de novo generation of L-homotyrosine from acetyl-CoA and 4-hydroxyphenyl-pyruvate (PubMed:22998630). L-homotyrosine is a building block of echinocandin B, a fungal lipidated cyclic hexapeptide that acts as an antifungal agent (PubMed:22998630). L-homotyrosine 4-hydroxyphenyl-pyruvate first undergoes an aldol-type condensation by htyA with the C-2 of acetyl-CoA followed by the release of CoA to form 2-(4-hydroxybenzyl)-malate (PubMed:22998630). This is followed by isomerization of 2-(4-hydroxy-benzyl)-malate to 3-(4-hydroxybenzyl)-malate by htyD (PubMed:22998630). Thereafter, 3-(4-hydroxybenzyl)-malate undergoes decarboxylation and oxidation to form 2-oxo-4-(4-hydroxybenzyl)butanoic acid, coupled to reduction of NAD(+) to NADH by htyC (PubMed:22998630). The product then undergoes transamination catalyzed by htyB to form L-homotyrosine (PubMed:22998630).
Domains: Aminotran_4 (PF01063)

Associated metabolites
4-Hydroxybenzyl; Echinocandin B

Gene Ontology
Biological process: branched-chain amino acid metabolic process
Molecular function: branched-chain-amino-acid transaminase activity

References
PMID 22998630